A compound

[Properties]
- Formula: C40H56O3
- Exact mass: 584.4229
- Mol weight: 584.87

[Reactions]
- Zeaxanthin + 2 Reduced ferredoxin + 2 H+ + Oxygen <=> this compound + 2 Oxidized ferredoxin + H2O (R06946, EC 1.14.15.21)
- this compound + 2 Reduced ferredoxin + 2 H+ + Oxygen <=> Violaxanthin + 2 Oxidized ferredoxin + H2O (R06947, EC 1.14.15.21)
- Violaxanthin + Ascorbate <=> this compound + Dehydroascorbate + H2O (R07178, EC 1.23.5.1)
- this compound + Ascorbate <=> Zeaxanthin + Dehydroascorbate + H2O (R07179, EC 1.23.5.1)
- this compound <=> Capsanthin (R07321, EC 5.3.99.8)

[Pathways]
- Carotenoid biosynthesis (map00906)
- Metabolic pathways (map01100)
- Biosynthesis of secondary metabolites (map01110)

[Modules]
- Xanthophyll cycle (M01046)

[Classification]
- Lipids > PR  Prenol lipids > PR01 Isoprenoids > PR0107 C40 isoprenoids (tetraterpenes)
- Phytochemical compounds > Terpenoids > Carotenoids and apocarotenoids > Carotenoids
- Secondary metabolites in pathway maps [br08011.html] > Biosynthetic pathways and modules of secondary metabolites

This compound is Antheraxanthin.
KEGG compound C08579

[Cross-references]
- CAS: 640-03-9
- PubChem: 10772
- LIPIDMAPS: LMPR01070262
- KNApSAcK: C00003760
- PDB-CCD: QDL[PDBj]
- NIKKAJI: J17.015A
